Organism: Homo sapiens
Source: CORUM
Cell line: HeLa cells; HEK293T cells
Purification: coimmunoprecipitation; far western blotting
Reference: PMID 15135048

Subunits (3):
- CBL (Cbl proto-oncogene): E3 ubiquitin-protein ligase CBL
- OSTF1 (osteoclast stimulating factor 1): Osteoclast-stimulating factor 1
- SRC (SRC proto-oncogene, non-receptor tyrosine kinase): Proto-oncogene tyrosine-protein kinase Src

Complex: CBL-OSTF1-SRC complex
SH3P2, an SH3-domain containing protein and novel component of adhesion sites, form a complex with Cbl and Src. A specific polyproline motif of Cbl was found to be responsible for binding of SH3P2 and Src (PMID: 15135048).
Synonyms: SH3P2-CBL-SRC complex
Functions: cell adhesion; actin cytoskeleton
Drugs: The clinically approved drugs both, dasatinib and bosutinib, are Src/Abl kinase inhibitor drugs and induce anti-inflammatory macrophages by inhibiting the salt-inducible kinases (PMID: 24692691; 25351958). Dasatinib potently inhibits the proliferation of many Triple-negative breast cancer (TNBC) cell lines. Bosutinib reduced the efficacy of Dasatinib in triple-negative breast cancer cell lines (PMID: 24692691).
